Organism: Clostridium tetani E88
Source: RegPrecise 3
Regulator type: RNA regulatory element
Size: 1 genes in 1 operons
Method: comparative genomics reconstruction; positions are relative to the first gene's start codon

Regulated operons:
Operon cysE
  Element: AAAATACATTGAAAG... at -282 (score 92.1)
  cysE (CTC00351): Serine acetyltransferase (EC 2.3.1.30)

Regulon: T-box(Cys) regulon
Biological process: Amino acid metabolism
Effector: Cys-tRNA
Regulator family: RF00230
Regulog: T-box(Cys) - Clostridiaceae
